Virtual chondrocyte - GRN layer (SBML model, repository cristian11fg/cellcollective-boolean-reduction) (part 1 of 2)

Comprehensive intracellular regulatory network of articular chondrocyte in health and osteoarthritis. The focus is on articular cartilage and osteoarthritis: growth plate network was used as a starting point and was extended to articular cartilage chondrocyte. The full regulatory network is composed of 2 subnetworks: (1) the protein signalling pathways (from growth factors to the transcription factors) and (2) the gene regulatory network (transcription factors regulating the gene that code for the upstream proteins). This version corresponds to the part (2) gene regulatory network.

Compartments: cytosol

Species
- Frizzled-LRP5/6: symbol S_1; initial 0; levels 0-1; fixed. LRP5: MGI:1278315 NCBI Gene: 16973. / LRP6: MGI:1298218 NCBI Gene: 16974. Frizzled-LRP5/6 represents the (frizzled)/co-receptor (lipoprotein receptor-related protein-LRP-5/6) complex The Wnt pathway is activated by binding of WNT to Frizzled family receptors PMID026641070
- R_inflam: symbol S_2; initial 0; levels 0-1. Receptor of inflammatory cytokines, e.g: Toll-like receptors for IL-beta or TNA-alpha PMID024237425 Most Pro-inflammatory cytokine activated pathways converge in the activation of the TAK1 kinase. This kinase is able to subsequently activate several pathways including ERK1/2/MAPK and NfkB related pathway. TAK1 unlock NfkB transcriptional activity via inhibtion of IkBa, a NfkB specific inhibitor. PMID020086235 PMID021788902 PMID031319599 Downstream target genes include ECM degrading enzymes (e.g. ADMATS5, MMP13) but gene coding for pro-inflammatory cytokines, which constitute a feedforward loop
- IGFI: symbol S_3; initial 0; levels 0-1. Insulin-like Growth Factor 1 (Igf1, IGF-I). MGI:96432, NCBI gene:16000 Insulin-like Growth Factor 1, IGF1 is involved in metabolism regulation and is very important for growth during development. There is a complex and cell stage-specific anabolic action of IGF-I in the growth plate PMID017446238 In articular chondrocytes, IGF-I regulates differentiation, maintenance of the differentiated phenotype, and apoptosis via a PI-3 kinase pathway that modulates ERK, p38 kinase, and PKC signaling PMID012853454 IGF-I is know is able to promote cartilage matrix production. Even though it was reported ot
- PKA: symbol S_4; initial 0; levels 0-1; fixed. cAMP/protein kinase A (Prkaca), MGI:97592, NCBI gene: 18747 PKA is a protein kinase and CREB is a prototypical PKA downstream transcription factor transducing PKA signalling in the nucleus. CREB is not represented in the model since it would be linearly downstream of PKA, its nuclear action is directly operated by PKA in the model PMID019113914 cAMP dependent protein kinase (PKA) is involed in PTHrP signalling, it tranduces the signal by phosphorylation of the downstream targets PMID022971952
- Fgfr3: symbol S_5; initial 0; levels 0-1. FGFR3 and FGFR1 are the major FGF receptor isoforms expressed in human articular cartilage and the modification of a balance between the two might contribute to OA PMID021835001 PMID022833219 Fgfr3 is expressed in proliferating and prehypertrophic chondrocytes and functions to inhibit postnatal chondrogenesis PMID015863035 PMID027052727 MGI:95524, NCBI gene:14184 Removal of FGFR3 leads to overgrowth . activating mutations in FGFR3 account for several dysplasias such as achondrodysplasia (dawrfism) PMID08630492 PMID025558817 PMID018698630 FGFR‐3 signaling may have a chondroprotective role durin
- PI3K: symbol S_6; initial 0; levels 0-1. The PI3K pathway control hypetrophic differentiation during endochondral ossification. PI3K inhibition reduces the length of the proliferating and particularly of the hypertrophic zone PMID018405384 Phosphatidylinositol 3-kinase (pi3kr1). MGI:97583, NCBI gene: 18708 the Pi3k/Akt axis lies at the crossroad of several pathways hence it potential dual role, depending on the cellular context and environement. For instance, pro-inflammatoiry cytokines, produced during OA, are able to activate that axis. PMID032189997 PMID012853454 The Pi3K/Akt axis integrates signals from pro-catabolic and pro-anab
- NFkB: symbol S_7; initial 0; levels 0-1; fixed. NfkB is central in the intracellular transduction on pro-inflammatory signals. PMID021351054 Nuclear factor of kappa light polypeptide gene enhancer in B cells (NFkb1 or p50: MGI:97312 , NCBI gene:18033) / (Rela/p65 : NCBI: 19697) NF-kappa-B is a homo- or heterodimeric complex formed by the Rel-like domain-containing proteins RELA/p65, RELB, NFKB1/p105, NFKB1/p50, REL and NFKB2/p52 PMID020199390 NF-κB regulates the expression of many cytokines and chemokines, adhesion molecules, inflammatory mediators, and several matrix degrading enzymes PMID021351054 PMID020199390 NfkB is involved in the pat
- Smad Complex: symbol S_8; initial 0; levels 0-1; fixed. It is part of the Bmp canonical pathway but it is also regulated by TGB-beta in articular chondrocytes PMID022172041 Smad-complex denotes a complex formed of R-Smads and Smad4. The resulting complex has a transcriptional activity in the nucleus. PMID016322555 Smad4: MGI:894293, NCBI gene: 17128
- Grem1: symbol S_9; initial 0; levels 0-1. Gremlin mRNA level correlates with osteoarthritis (strongly decreased) and is regulated by osteoarthritis-associated factors. It is a natural brakes on hypertrophic differentiation in articular cartilage PMID024286177 PMID022576962 Gremlin1 (Grem1): MGI:1344337, NCBI gene: 23892 Grem1 has a BMP binding kinase activity, it functions has an antagonist to BMP signalling PMID027769098 PMID024286177
- ATF4: symbol S_10; initial 0; levels 0-1; fixed. Activating transcription factor 4 (Atf4). Also known as AP-1 or CREB, MGI:88096, NCBI gene: 11911 ATF4 is a leucine-zipper-containing protein of the cAMP response element-binding protein (CREB) family. Ablation of Atf4 (Atf4−/−) in mice leads to severe skeletal defects, including delayed ossification and low bone mass, short stature and short limbs. Atf4 is expressed in proliferative and prehypertrophic growth plate and articular chondrocytes PMID019906842
- Alk5: symbol S_11; initial 0; levels 0-1. ALK5 or transforming growth factor, beta receptor I. MGI:98728, NCBI Gene: 21812 Transduces pro-anabolic signals upong TGFbeta ligands binding. PMID018333754 The ration ALK5/ALK1 decreases with ageing and osteoarthritis(OA). ALK5 downstream signalling would have a protective role against OA. PMID024928920 PMID017391995 PMID027563484 PMID028148919 PMID021638205 Loss of ALK5 induces osteoarthritis in mouse PMID028716756 The node ALK5 represents the effective heterodimer of type II receptors and the ALK5 type I receptor (Type II receptors are not represented in the model PMID028148919
- MMP13: symbol S_12; initial 0; levels 0-1. mmp1, collagenase-3: MGI:1340026, NCBI gene: 17386 MMP13 is a matrix degrading enzyme typically secreted by hypertrophic chondrocytes. It would be one of the major actor of matrix degradation during endochondral ossification but also osteoarthritis MMPs are produced by chondrocyte after pro-inflammatory stimuli PMID016146751 PMID011714393
- HDAC4: symbol S_13; initial 0; levels 0-1; fixed. Overexpression of HDAC4 in proliferating chondrocytes, in vivo, inhibits hypertrophy and differentiation. PMID019704004 PMID015537544 Histone deacetylases (HDACs) modulate cell growth and differentiation by governing chromatin structure and repressing the activity of specific transcription factors. HDAC4 affects transcription fators access to DNA PMID015537544 PMID024579951 Histone deacetylase 4: MGI:3036234, NCBI gene:208727 "Acetylation of lysine residues within histone protein tails reduces their affinity for DNA, thereby relaxing the chromatin structure and increasing the accessibility of
- Ras: symbol S_14; initial 0; levels 0-1; fixed. Ras is a proto-oncogne, part of the GTPases familly. Ras proteins are activated after activation of a transmembranar receptor (mainly EGFR Epidermal Growth Factor receptor for the canonical pathway). Activation of Ras by phosphorylation leads to downstream cascade of Kinase activation (MEK/ERK), which contributes to transduce the signal up to the nucleus. GTPases of the Ras superfamily. PMID011057896 the Ras protein and Ras/ERK1/2 axis are involved in many non-canonical biochemical signals PMID031450621 PMID014534577 PMID011057896
- Lef/tcf: symbol S_15; initial 0; levels 0-1. When the Wnt pathway is activated LEF/TCF direclty bind to the Runx2 promotor to activate Runx2 transcription. PMID016575901 Tcf7: MGI:98507; ncbi gene: 21414 LEF and TCF7 are transcription factors downstream of Wnt pathway. They regulate the experssion of Wnt targets. PMID026641070 PMID023024173 PMID022550232
- R-Smad: symbol S_16; initial 0; levels 0-1. receptor-activated Smads (R-smad) are activated when BMP binds to its membranar receptor and they associate with Smad4 to form the Smad-complex, which has a transcriptional activity in the nucleus and transduces BMP signal. PMID016215986 PMID014687659 PMID017886256 Smad3/5/9. E.g. Smad5: MGI:1328787, NCBI gene:17129 R-smads are Smad3/5/8 in human and Smad3/5/8 in mouse.
- GSK3beta: symbol S_17; initial 0; levels 0-1; fixed. Glycogen synthase kinase 3 beta is is a multifunctional serine/threonine kinase found in all eukaryotes. It is involved in several cellular signalling pathways where it controls activity of downtream factors including transcription factors PMID012615961 Proxy for free GSK3beta (= GSK3B not included in Destruction complex). So it represent the activity of GSK3beta in other signalling parhway than the Wnt/Bcat one. PMID012615961 MGI:1861437, NCBI gene: 56637 MGI:1861437, NCBI gene: 56637
- Stat1: symbol S_18; initial 0; levels 0-1; fixed. signal transducer and activator of transcription-1 (STAT1) MGI:103063 , NCBI gene:20846 Stat1 is located downstream of FGF pathway and control expression of target genes in the nucleus. FGF control chondrocyte proliferation in part through STAT1 PMID012361605 STAT1-p21 signalling mediates the inhibitory effects of FGFR3 on endochondral ossification & in pathological conditions PMID019088846 PMID011493533 PMID012960068 PMID012080084 STAT1 has a transcriptional activity in the nucleus in the form of homodimers PMID026220993 STAT proteins are activated by phosphorylation thanks to JAK kinases. In
- JNK: symbol S_19; initial 0; levels 0-1; fixed. c-Jun N-terminal kinase (JNK) or mitogen-activated protein kinase 8 (Mapk8). MGI:1346861. NCBI Gene: 26419 It is a signaling kinase protein transducing signals in the MAPK signalling pathways together with ERK1/3 and p38. It stands at the end of the cascade to phosphorylate and thereby activate various transcription factors. PMID018698181 PMID014597193 It is involved in the transduction of pro-inflammatory signals and the downstream transcriptional effectors represented in the model are Elk1/Ets and ATF2 PMID033188182 PMID018698181
- DKK1: symbol S_20; initial 0; levels 0-1. dickkopf 1 homolog (Dkk1). MGI:1329040, NCBI gene: 13380 DKK1 mRNA level negatively correlates with osteoarthritis and is regulated by osteoarthritis-associated factors. Dkk1 is a natural brake on hypertrophic differentiation in articular cartilage dickkopf 1 homolog (DKK1) is a Wnt antagonist Antagonizes canonical Wnt signaling by inhibiting LRP5/6 interaction with Wnt and by forming a ternary complex with the transmembrane protein KREMEN that promotes internalization of LRP5/6
- Alk1: symbol S_21; initial 0; levels 0-1. Upon ligand binding, they tranduces signal via phosphorylation of downstream proteins, such as Smads. They would promote rather pro-catabolic pathways and an increase of ALK1 amount and expression was obserged in ageing population and OA. PMID021638205 PMID023685840 PMID024928920 PMID028148919 Activin A receptor, type II-like 1. Acvrl1, MGI:1338946, NCBI Gene: 11482 Receptors of the TGF super familly, they normally function in dimers and may be activated both by TGF-beta of BMPs Upon type I receptor activation (Alk1), intracellular signalling is initiated by C-terminal phosphorylation of recep
- BMP: symbol S_22; initial 0; levels 0-1. Bone Morphogenic proteins are important factors regulating chondrogenesis and skeletogenesis during normal embryonic development In growth plate BMP2 and 6 are not expressed in proliferative chondrocytes and the level rise till hypetrophy. PMID017400805 Overexpression of BMP2 was found in osteoarthritis tissues PMID025401122 PMID020211748 e.g. Bmp2, MGI:88177; NCBI gene: 12156 The downstream effect of BMP ligands depends on the receptors they bind to. The model only includes a subset of potential downstream effects (noth canonical and non canonical) PMID031450621
- B-catenin: symbol S_23; initial 0; levels 0-1; fixed
- Nkx3.2: symbol S_24; initial 0; levels 0-1. NK3 homeobox 2 (nkx3-2), also called Bapx1: MGI:108015, NCBI gene: 12020 Nkx3.2 is an homeobox protein, therefore it has a transcriptional activity. It is strongly involved int he process of endochondral ossification. It notably act concomitantly with Sox9 to repress the expression of Runx2. It is a negative regulator of chondrocyte maturation PMID016421188 PMID027158253 Overexpression of Nkx3.2 promotes and inhibition of Nkx3.2 suppresses chondrogenic differentiation. It promotes Col-II and GAG epxression. PMID022511961 PMID027158253
- ERK1/2: symbol S_25; initial 0; levels 0-1. Mitogen-activated protein kinase ERK2: Mapk1: MGI:1346858, NCBI gene: 26413 Mitogen-activated protein kinase or extracellular signal-regulated kinase. ERK1: Mapk3: MGI:1346859, NCBI gene: 26417 It is a signaling kinase protein transducing signals in the MAPK signalling pathways. It stands at the end of the cascade to phosphorylate and thereby activate various transcription factors. PMID018698181 PMID011057896 PMID014597193
- Runx2: symbol S_26; initial 0; levels 0-1. Runx2 is a master transcription factor for hypertophy during endochondral ossification and it may play a important role in the development of osteoarthritis too PMID029308531 PMID028539595 MGI:99829, NCBI gene: 12393 Runt-related transcription factor 2; Transcription factor involved in osteoblastic differentiation and skeletal morphogenesis. Essential for both intramembranous and endochondral ossification. Also called Cbfa1 , PEBP2A or Osf2. Disease association database: OMIM600211 The negative feedback loop between Runx2 and Sox9 is crucial for the control of chondroycte stability and hyperto
- ATF2: symbol S_27; initial 0; levels 0-1; fixed. Activating transcription factor 2 (Atf2 or Creb2): MGI:109349 , NCBI gene:11909 ATF2 also called CRE-BP1, CREB2, is a cAMP response element (CRE). It has a transcriptional activity and acts downstream of the TGF-β pathway PMID010085140 ATF-2 activation inhibits chondrocyte hypertrophy in mouse articular cartilage PMID020506210 The transcriptional responses to the JNK signal transduction pathway is mediated by ATF2 PMID07824938
- Destruction complex: symbol S_28; initial 0; levels 0-1; fixed. When the wnt pathway is off, the transcriptional coactivator β-catenin is degraded by a multiprotein "destruction complex" that includes the tumor suppressors Axin and adenomatous polyposis coli (APC), the Ser/Thr kinases GSK-3 and CK1, protein phosphatase 2A (PP2A), and the E3-ubiquitin ligase β-TrCP. PMID012615961 PMID021911068 Complex formed with GSK3beta (MGI:1861437) and other molecules the transcriptional coactivator β-catenin is degraded by a multiprotein "destruction complex" that includes the tumor suppressors Axin and adenomatous polyposis coli (APC), the Ser/Thr kinases GSK-3 and CK
- FOXO: symbol S_29; initial 0; levels 0-1. FOXO synergize with the TGF-beta pathway to regulate downstream targets PMID031601652 PMID029444976 Deletion of Foxo showed that it is involved in expression of Col2a1 and Acan in cartilage PMID031601652 Forkhead Box O. E.g. Foxo1 MGI:1890077, NCBI Gene: 56458 Regulation of transcription FOXO expression is dyregulated (reduced) during ageing and osteoarthritis. PMID024269635 FOXO is involved in the regulation of several ECM component and the deletion of Foxo resulted in spontenous degradation of articular cartilage. PMID029444976
- Sox9: symbol S_30; initial 0; levels 0-1. SRY (sex determining region Y)-box 9 (Sox9) MGI:98371, NCBI gene: 20682 DNA-binding protein. It is one of the major transcription factor involved during chondrocyte differentiation. Deficiencies lead to the skeletal malformation syndrome campomelic dysplasia, frequently with sex reversal PMID031382142 The negative feedback loop between Runx2 and Sox9 is crucial for the control of chondroycte stability and hypertophic differenitation, during development and disease PMID029308531
- d-EF1: symbol S_31; initial 0; levels 0-1. This gene encodes a zinc finger transcription factor. It can act as positive or negative transcriptional regulator [delta]-EF1 or Zeb1. MGI:1344313, NCBI gene:: 21417 Zeb1 is expressed in cartiage and is increased in osteoarthritic patients, it may be contribute to chondrocyte hypertophy and OA. PMID031860959 d-EF1 (or Zeb1) play a central role in the decrease of collagen II and cartilage matrix production PMID012133909
- Elk1: symbol S_32; initial 0; levels 0-1; fixed. These transcription factors regulate numerous target genes alone or in collaboration with other factors They are transcription factors acting downstream of MAPK signalling. In particular they are activated by ERK1/2 Ets1, the founding member of the Ets transcription factor family is involved in several developmental processes. It also controls expression of cytokine and chemokine genes (Uniprot). PMID018698181 PMID07689222 Ets Familly (Elk1) NCBI Gene: 13712 / (Ets1) MGI:95455, NCBI gene: 23871 For instance Elk-1 (NCBI Gene: 13712) is part of the Ets familly of transcription factors and transd
- Smad3: symbol S_33; initial 0; levels 0-1; fixed. The TGF-beta/Smad3 axis promotes pro-anabolic signals and tend to prevent chondrocyte hypertrophy. One of the mode of action might the recruitment of HDAC4 deacetylase to limit Runx2 transcriptional activity PMID019734454 PMID015990875 PMID014534577 PMID011285272 Dysregulation of Smad3 signal might be involved in both onset and progression of OA. Smad3−/− mice gradually developed an end-stage OA phenotype PMID020506210 Smad3: MGI:1201674, NCBI gene: 17127 Smad3 transduce TGF-beta signal in chondrocyte PMID027741240 Smad3/Smad2 transduce TGFβ signal in chondrocyte. In presence of TGFβ, Smad3 co
- TAK1: symbol S_34; initial 0; levels 0-1; fixed. TGF-β-activating kinase (TAK1 or Map3k7). MGI:1346877. NCBI Gene: 26409 After binding to membrane receptors (e.g. Toll-like receptors for Il-B), a kinases phosphorylation cascade takes place involving IRAK and TGF-β-activating kinase (TAK1), this linear transduction is summarized under the node TAK1 in the model Downstream of TAK1, pro-inflammatory stimuli are transduced via different pathways involving p38, ERK1/2, JNK and Nf-kB PMID017947700 Pro-inflammatory cytokine pathways converge towards the activaction of TAK1 (via IRAK and other intermediraies not represented here) PMID020086235 PMID0
- Dsh: symbol S_35; initial 0; levels 0-1; fixed. The Wnt signal leads, through its receptor, to activation of Dishevelled PMID022550232 MGI:98297, NCBI gene: 20423
- IkBa: symbol S_36; initial 0; levels 0-1. Nuclear factor of kappa light polypeptide gene enhancer in B cells inhibitor, alpha (I(Kappa)B(alpha) or Nfkbi). MGI:104741, NCBI Gene: 18035 IκBα is a specific inhibitor of Nfkb, it binds and sequestrate Nfkb proteins in the cytosol as well as promote its translocation outside the nucelus thereby preventing its transcriptional activity PMID031319599
- Smad7: symbol S_37; initial 0; levels 0-1. Inhibitory Smads are Smad6 and Smad7. Smad7 inhbits BMPs and TGF-βs signal in multiple ways: preventing R-Smad nuclei translocation, competitively binding with type I receptor to prevent R-Smad phosphorylation, and promoting R-smads or receptor degradation by recruiting E3 ubiquitin ligases Smurf1/2 PMID027563484 Inhibitory Smad. MGI:1100518, NCBI gene:17131 Conditional-overexpression of Smad7 in MSC or stage-specific chondrocytes results in defective mesenchymal condensation, chondrocyte proliferation and chondrocyte maturation, respectively PMID018644788 TGF-β superfamily ligands can induce
- Mef2C: symbol S_38; initial 0; levels 0-1. Myocyte enhancer factor 2C (Mef2c): MGI:99458, NCBI gene:17260 Among the 4 mammal MEF2 genes, MEF2C have been shown to have an important role in bone development PMID022421045 PMID017336904 PMID017959722 MEF2C is expressed in (pre)hypertrophic chondrocyte promote expression, at the transcriptional level, of genes related to hypertrophy such as Col-X PMID022421045 PMID017336904 MEF2C operates upstream of Runx2 in chondrocyte hypertrophy and that is it directly or indirectly responsible for its expression. PMID017659995
- CCND1: symbol S_39; initial 0; levels 0-1. MGI:88313, NCBI gene: 12443
- Fgfr1: symbol S_40; initial 0; levels 0-1. FGFR1 is expressed in hypetrophic chondrocytes and tabecular bone PMID025772309 PMID026220993 FGFR3 and FGFR1 are the major FGF receptor isoforms expressed in human articular cartilage and the modification of a balance between the two might contribute to OA PMID021835001 PMID022833219 FGFR1 inhibitors protect against cartilage degradation in a murine model of osteoarthritis PMID030201491 PMID022833219 PMID027041213 fgfr1 (FGF receptor 1) MGI:95522 , NCBI gene:14182 Fgfr1 promotes osteoarthitis in articular cartilage. Loss of Fgfr1 reduces hypertophic differentiation PMID029691281 FGF2 pro-anab
- Msx2: symbol S_41; initial 0; levels 0-1. mesh-less homeobox 2 (Msx2) Synonym: hox8. MGI:97169, NCBI gene:17702 Variation of Msx2 expression was shown to be associated with osteoarthritis PMID020060954 mesh-less 2 (Msx2) is expressed in resting and proliferating chondrocytes. Msx2−/− mice show, in addition to other phenotypes, defects in both endochondral and intramembranous ossification PMID010742104 Msx2 is an homeobox protein. Homeobox proteins are transcription factors that direct proper development by regulating specific temporal and spatial patterns of gene expression